NapAB nitrate reductase complex
Organism: Escherichia coli K-12
Complex Portal accession: CPX-3447
Also called: Periplasmic nitrate reductase complex NapAB; NapA-NapB nitrate reductase complex
Assembly: Heterodimer

Periplasmic molybdoenzyme that catalyzes the two-electron reduction of nitrate to nitrite. napB receives electrons from the membrane-anchored tetraheme c-type napC protein and transfers these to napA subunit, thus allowing electron flow between membrane and periplasm.

Gene Ontology: periplasmic space (GO:0042597); nitrate assimilation (GO:0042128); anaerobic respiration (GO:0009061); nitrate reductase complex (GO:0009325); nitrate reductase (cytochrome) activity (GO:0050140)

Components:
- tetra-mu3-sulfido-tetrairon (CHEBI:49883), 1 copy
- Mo(=O)-bis(molybdopterin guanine dinucleotide)(4-) (CHEBI:60539), 1 copy
- ferroheme c (CHEBI:60562), 2 copies
- napB (Periplasmic nitrate reductase, electron transfer subunit, UniProt P0ABL3), 1 copy
- napA (Periplasmic nitrate reductase, UniProt P33937), 1 copy

EC: 1.9.6.1
Evidence: physical interaction evidence used in manual assertion (ECO:0000353); intact:EBI-17171938